Operon: garPLRK-rnpB
Species: Escherichia coli K-12 MG1655
Database: RegulonDB 14.5
Location: 3270216-3274907, reverse strand
Promoter sequences: the transcription start is the capital letter

Genes in order:
1. garP (b3127): galactarate/D-glucarate transporter GarP
2. garL (b3126): α-dehydro-β-deoxy-D-glucarate aldolase
3. garR (b3125): tartronate semialdehyde reductase
4. garK (b3124): glycerate 2-kinase 1
5. rnpB (b3123): RNase P catalytic RNA component

Transcription units:
- garR, from promoter garRp, start -69 from garR, sequence tctggaatggggcgcgacgtttgtggctgtcggcagcgatctcggcgtcttccgctctgcCactcagaaactggctgatac. Weak evidence, PMID 30536863.
- garP, garL, garR, garK, rnpB, from promoter garPp (sigma70), start -27 from garP, sequence tcattgtcgttacggcataaatgaaactcataaataacaccttccccataataataaaaaTcagcataagtacccgaggta; activated by FNR, CdaR; repressed by [2Fe-2S] cluster, H-NS; ends at a mapped terminator. Strong evidence, PMID 10762278, 7489504.
- rnpB, from promoter rnpBp, start 0 from rnpB, sequence ggcgattggaatgcgcaacgcggggtgacaagggcgcgcaaaccctctatactgcgcgccGaagctgaccagacagtcgcc; activated by Fis; repressed by Fis; ends at a mapped terminator. Weak evidence, PMID 7489504, 15879709, 31964733.
